Pathway: lipoprotein biosynthesis (N-acyl transfer)
Organism: Escherichia coli O157:H7

Class: Protein modification

Member: Apolipoprotein N-acyltransferase, gene lnt (Z0806), UniProt Q8XBK2, EC 2.3.1.269
  N-terminal S-1,2-diacyl-sn-glyceryl-L-cysteinyl-[lipoprotein] + a glycerophospholipid = N-acyl-S-1,2-diacyl-sn-glyceryl-L-cysteinyl-[lipoprotein] + a 2-acyl-sn-glycero-3-phospholipid + H(+) [RHEA:48228]
  Location: Cell inner membrane; Multi-pass membrane protein
  Evidence for the pathway: by sequence model
